Receptor: CFC1
Organism: Homo sapiens
Protein name: Cryptic protein

Ligands in cell-cell communication lists:
INHBB (Inhibin beta B chain): listed by LIANA consensus, NicheNet v2, connectomeDB2020; secreted ligand; PMID 28126904
BMP4 (Bone morphogenetic protein 4): listed by LIANA consensus, connectomeDB2020; secreted ligand; PMID 28126904
NODAL (Nodal homolog): listed by NicheNet v2, connectomeDB2020; secreted ligand; PMID 28126904
GDF1 (Embryonic growth/differentiation factor 1): listed by NicheNet v2
GDF3 (Growth/differentiation factor 3): listed by NicheNet v2